SynGO synapse annotation of Pfn1
Organism: Mus musculus
Type: Gene Ontology causal activity model
Rationale: Fig 1A & B showthat PFN1 is downregulated in hippocampus when mice mature. FiG1C & D show that, when profilin 1 is knocked down in culture at DIV14, less spines are formed and that especially the more mature mushroom type spines are lost. This is not observed when profilin 1 is knocked down at DIV31 (Fig1C & E) suggesting that profilin 1 is no longer needed in more mature cells/networks. The reduction in spines is verified in organotypic hippocampal slices, knocking down Profilin 1 at DIV11 (Fig F-I). These data are mirrored in a reduction of mEPSC frequency, that could be explained by a reduction in functional synapses upon profilin 1 knock down (Fig 2D and E). However, no rescue experiments are performed to show that these effects are really profilin 1 specific. 26/10/2017 Pim - This paper compares the function of PFN1 and PFN2 at synapses. - PFN2a but not PFN1 influences spine motility, synapse function, and spine plasticity - Both PFN2a (reduces actin polymerization) and PFN1 (promotes actin polymerization) regulate actin dynamics in spines - Authors propose that there is a developmental difference between PFN1 and PFN2 since PFN1 is predominanty expressed at P0 and then is downregulated. - PFN1 but not PFN2 is able to rescue the spine morphology phenotype in FXS mouse model (characterized by immature spines). In conclusion: PFN1 seems to affect spine morphology in the developing CNS, whereas PFN2a affects spine morphology and synaptic transmission in the mature CNS. Both do this via modulation of the actin cytoskeleton (Fig.3). Experimental description: M&M: "Unless otherwise specified, C57bl/6 animals were used..."

Annotated activities:
1. activity of Pfn1 [PMID 26951674]
   part of: synapse maturation (occurs in glutamatergic synapse (part of hippocampal formation)) [PMID 26951674]

Gene products: Pfn1